Candidate Homo sapiens genes, from OCR of the figure and alias matching: CTLA4, TRBV20OR9-2, TRA, TRB, TRD, TRG, HLA-C, CD28, PDCD1, RPL17, CD274

Caption: Simplified concept of CTLA-4 and PD-1 immune checkpoints.Notes: In the priming phase, antigen-presenting cells present antigens to the T-cell. Two signals are required to initiate a T-cell response. CTLA-4 is upregulated after T-cell activation and inhibits the T-cell response. Anti-CTLA-4 antibodies bind to CTLA-4, turning off the ‘inhibitory signal’, thus resulting in an enhancement of T-cell function. In the effector phase, the PD-1 inhibitory receptor is expressed by the T-cell and, when it is engaged by its ligands PD-L1 and PD-L2, it serves to inhibit the T-cell response. Anti-PD-1 antibodies bind to PD-1, turning off the ‘inhibitory signal’ in the peripheral tissues and enhancing T-cell function. PD-1/PD-L1 interactions are complex, and this interaction is also involved in the priming phase. We have chosen to portray the main concepts for both of these immunologic checkpoints in this figure for simplicity.Abbreviations: CD, cluster of differentiation; CTLA, cytotoxic T-lymphocyte-associated antigen; MHC, major histocompatibility complex; PD, programmed cell death; TCR, T-cell receptor.
Paper: Immunologic checkpoints in cancer therapy: focus on the programmed death-1 (PD-1) receptor pathway. Parisa Momtaz, et al. Pharmgenomics Pers Med. 2014;7:357-365. PMC4238865, F1
Pathway figure: Simplified concept of CTLA-4 and PD-1 immune checkpoints.Notes: In the priming phase, antigen-presenting cells present antigens to the T-cell
